Reactions of EC class 1.14.14 outside named pathways (BKMS-react) (part 2 of 5)

- ferruginol monooxygenase (EC 1.14.14.60): ferruginol + [reduced NADPH-hemoprotein reductase] + O2 = 11-hydroxyferruginol + [oxidized NADPH-hemoprotein reductase] + H2O
   note: natural substrates, generic, protein
   ids: BRENDA BR52292
- carnosic acid synthase (EC 1.14.14.61): 11-hydroxyferruginol + 3 [reduced NADPH-hemoprotein reductase] + 3 O2 = carnosic acid + 3 [oxidized NADPH-hemoprotein reductase] + 4 H2O
   note: natural substrates, generic, protein
   ids: BRENDA BR52293
- salviol synthase (EC 1.14.14.62): ferruginol + [reduced NADPH-hemoprotein reductase] + O2 = salviol + [oxidized NADPH-hemoprotein reductase] + H2O
   note: natural substrates, generic, protein
   ids: BRENDA BR52294
- beta-amyrin 16beta-monooxygenase (EC 1.14.14.63): beta-amyrin + [reduced NADPH-hemoprotein reductase] + O2 = maniladiol + [oxidized NADPH-hemoprotein reductase] + H2O
   note: natural substrates, generic, protein
   ids: BRENDA BR52295
- beta-amyrin 6beta-monooxygenase (EC 1.14.14.64): beta-amyrin + [reduced NADPH-hemoprotein reductase] + O2 = daturadiol + [oxidized NADPH-hemoprotein reductase] + H2O
   note: natural substrates, generic, protein
   ids: BRENDA BR52296
- sugiol synthase (EC 1.14.14.65): ferruginol + 2 [reduced NADPH-hemoprotein reductase] + 2 O2 = sugiol + 2 [oxidized NADPH-hemoprotein reductase] + 3 H2O
   note: natural substrates, generic, protein
   ids: BRENDA BR52297
- marmesin synthase (EC 1.14.14.66): demethylsuberosin + [reduced NADPH-hemoprotein reductase] + O2 = (+)-marmesin + [oxidized NADPH-hemoprotein reductase] + H2O
   note: natural substrates, generic, protein
   ids: BRENDA BR52298
- 11-hydroxysugiol 20-monooxygenase (EC 1.14.14.67): 11-hydroxysugiol + [reduced NADPH-hemoprotein reductase] + O2 = 11,20-dihydroxysugiol + [oxidized NADPH-hemoprotein reductase] + H2O
   note: natural substrates, generic, protein
   ids: BRENDA BR52299
- syn-pimaradiene 3-monooxygenase (EC 1.14.14.68): 9beta-pimara-7,15-diene + [reduced NADPH-hemoprotein reductase] + O2 = 9beta-pimara-7,15-diene-3beta-ol + [oxidized NADPH-hemoprotein reductase] + H2O
   note: natural substrates, generic, protein
   ids: BRENDA BR52300
- ent-cassadiene hydroxylase (EC 1.14.14.69): ent-cassa-12,15-diene + 3 [reduced NADPH-hemoprotein reductase] + 3 O2 = ent-3beta-hydroxycassa-12,15-dien-2-one + 3 [oxidized NADPH-hemoprotein reductase] + 4 H2O
   note: natural substrates, generic, protein
   ids: BRENDA BR52301
- ent-cassadiene hydroxylase (EC 1.14.14.69): ent-cassa-12,15-diene + [reduced NADPH-hemoprotein reductase] + O2 = ent-cassa-12,15-dien-2beta-ol + [oxidized NADPH-hemoprotein reductase] + H2O
   note: natural substrates, generic, protein
   ids: BRENDA BR52302
- ent-cassadiene hydroxylase (EC 1.14.14.69): ent-cassa-12,15-dien-2beta-ol + [reduced NADPH-hemoprotein reductase] + O2 = ent-cassa-12,15-dien-2-one + [oxidized NADPH-hemoprotein reductase] + 2 H2O
   note: natural substrates, generic, protein
   ids: BRENDA BR52303
- ent-cassadiene hydroxylase (EC 1.14.14.69): ent-cassa-12,15-dien-2beta-ol + [reduced NADPH-hemoprotein reductase] + O2 = ent-cassa-12,15-diene-2beta,3beta-diol + [oxidized NADPH-hemoprotein reductase] + H2O
   note: natural substrates, generic, protein
   ids: BRENDA BR52304
- ent-cassadiene hydroxylase (EC 1.14.14.69): ent-cassa-12,15-dien-2-one + [reduced NADPH-hemoprotein reductase] + O2 = ent-3beta-hydroxycassa-12,15-dien-2-one + [oxidized NADPH-hemoprotein reductase] + H2O
   note: natural substrates, generic, protein
   ids: BRENDA BR52305
- ent-cassadiene hydroxylase (EC 1.14.14.69): ent-cassa-12,15-diene-2beta,3beta-diol + [reduced NADPH-hemoprotein reductase] + O2 = ent-3beta-hydroxycassa-12,15-dien-2-one + [oxidized NADPH-hemoprotein reductase] + 2 H2O
   note: natural substrates, generic, protein
   ids: BRENDA BR52306
- cucurbitadienol 11-hydroxylase (EC 1.14.14.71): cucurbitadienol + 2 [reduced NADPH-hemoprotein reductase] + 2 O2 = 11-oxocucurbitadienol + 2 [oxidized NADPH-hemoprotein reductase] + 3 H2O
   note: natural substrates, generic, protein
   ids: BRENDA BR52346
- cucurbitadienol 11-hydroxylase (EC 1.14.14.71): cucurbitadienol + [reduced NADPH-hemoprotein reductase] + O2 = 11-hydroxycucurbitadienol + [oxidized NADPH-hemoprotein reductase] + H2O
   note: natural substrates, generic, protein
   ids: BRENDA BR52347
- cucurbitadienol 11-hydroxylase (EC 1.14.14.71): 11-hydroxycucurbitadienol + [reduced NADPH-hemoprotein reductase] + O2 = 11-oxocucurbitadienol + [oxidized NADPH-hemoprotein reductase] + 2 H2O
   note: natural substrates, generic, protein
   ids: BRENDA BR52348
- drimenol monooxygenase (EC 1.14.14.72): drimenol + [reduced NADPH-hemoprotein reductase] + O2 = drimendiol + [oxidized NADPH-hemoprotein reductase] + H2O
   note: natural substrates, generic, protein
   ids: BRENDA BR52349
- ent-kaurene monooxygenase (EC 1.14.14.86): ent-kaur-16-ene + 3 [reduced NADPH-hemoprotein reductase] + 3 O2 = ent-kaur-16-en-19-oate + 3 [oxidized NADPH-hemoprotein reductase] + 4 H2O
   note: natural substrates, generic, protein
   ids: BRENDA BR52392,BS427442
- flavanoid 3',5'-hydroxylase (EC 1.14.14.81): a flavanone + 2 [reduced NADPH-hemoprotein reductase] + 2 O2 = a 3',5'-dihydroxyflavanone + 2 [oxidized NADPH-hemoprotein reductase] + 2 H2O
   note: natural substrates, generic, protein
   ids: BRENDA BR52393
- albendazole monooxygenase (sulfoxide-forming) (EC 1.14.14.73): albendazole + [reduced NADPH-hemoprotein reductase] + O2 = albendazole S-oxide + [oxidized NADPH-hemoprotein reductase] + H2O
   note: natural substrates, generic, protein
   ids: BRENDA BR52397
- albendazole monooxygenase (sulfoxide-forming) (EC 1.14.14.73): fenbendazole + [reduced NADPH-hemoprotein reductase] + O2 = fenbendazole S-oxide + [oxidized NADPH-hemoprotein reductase] + H2O
   note: natural substrates, generic, protein
   ids: BRENDA BR52398
- albendazole monooxygenase (hydroxylating) (EC 1.14.14.74): albendazole + [reduced NADPH-hemoprotein reductase] + O2 = hydroxyalbendazole + [oxidized NADPH-hemoprotein reductase] + H2O
   note: natural substrates, generic, protein
   ids: BRENDA BR52399
- fenbendazole monooxygenase (4'-hydroxylating) (EC 1.14.14.75): fenbendazole + [reduced NADPH-hemoprotein reductase] + O2 = 4'-hydroxyfenbendazole + [oxidized NADPH-hemoprotein reductase] + H2O
   note: natural substrates, generic, protein
   ids: BRENDA BR52400
- sterol 14alpha-demethylase (EC 1.14.14.154): a 14alpha-methylsteroid + [reduced NADPH-hemoprotein reductase] + O2 = a 14alpha-hydroxymethylsteroid + [oxidized NADPH-hemoprotein reductase] + H2O
   note: natural substrates, generic, protein
   ids: BRENDA BR52435
- sterol 14alpha-demethylase (EC 1.14.14.154): a 14alpha-hydroxymethylsteroid + [reduced NADPH-hemoprotein reductase] + O2 = a 14alpha-formylsteroid + [oxidized NADPH-hemoprotein reductase] + 2 H2O
   note: natural substrates, generic, protein
   ids: BRENDA BR52436
- sterol 14alpha-demethylase (EC 1.14.14.154): a 14alpha-formylsteroid + [reduced NADPH-hemoprotein reductase] + O2 = a DELTA14-steroid + formate + [oxidized NADPH-hemoprotein reductase] + H2O
   note: natural substrates, generic, protein
   ids: BRENDA BR52437
- abieta-7,13-dien-18-ol hydroxylase (EC 1.14.14.145): abieta-7,13-dien-18-al + [reduced NADPH-hemoprotein reductase] + O2 = abieta-7,13-dien-18-oate + [oxidized NADPH-hemoprotein reductase] + H2O
   note: natural substrates, generic, protein
   ids: BRENDA BR52440
- 5-epiaristolochene 1,3-dihydroxylase (EC 1.14.14.149); premnaspirodiene oxygenase (EC 1.14.14.151): (-)-vetispiradiene + 2 [reduced NADPH-hemoprotein reductase] + 2 O2 = solavetivone + 2 [oxidized NADPH-hemoprotein reductase] + 3 H2O
   note: natural substrates, generic, protein
   ids: BRENDA BR52443,BS413539
- dolabradiene monooxygenase (EC 1.14.14.159): dolabradiene + O2 + [reduced NADPH-hemoprotein reductase] = 15,16-epoxydolabrene + H2O + [oxidized NADPH-hemoprotein reductase]
   note: natural substrates, generic, protein
   ids: BRENDA BR52513
- dolabradiene monooxygenase (EC 1.14.14.159): 15,16-epoxydolabrene + O2 + [reduced NADPH-hemoprotein reductase] = 3beta-hydroxy-15,16-epoxydolabrene + H2O + [oxidized NADPH-hemoprotein reductase]
   note: natural substrates, generic, protein
   ids: BRENDA BR52514
- zealexin A1 synthase (EC 1.14.14.160): (S)-beta-macrocarpene + 3 O2 + 3 [reduced NADPH-hemoprotein reductase] = zealexin A1 + 4 H2O + 3 [oxidized NADPH-hemoprotein reductase]
   note: natural substrates, generic, protein
   ids: BRENDA BR52515
- zealexin A1 synthase (EC 1.14.14.160): (S)-beta-macrocarpene + O2 + [reduced NADPH-hemoprotein reductase] = [(4S)-4-(5,5-dimethylcyclohex-1-en-1-yl)-cyclohex-1-en-1-yl]methanol + H2O + [oxidized NADPH-hemoprotein reductase]
   note: natural substrates, generic, protein
   ids: BRENDA BR52516
- zealexin A1 synthase (EC 1.14.14.160): [(4S)-4-(5,5-dimethylcyclohex-1-en-1-yl)-cyclohex-1-en-1-yl] methanol + O2 + [reduced NADPH-hemoprotein reductase] = (4S)-4-(5,5-dimethylcyclohex-1-en-1-yl)cyclohex-1-ene-1-carbaldehyde + 2 H2O + [oxidized NADPH-hemoprotein reductase]
   note: natural substrates, generic, protein
   ids: BRENDA BR52517
- zealexin A1 synthase (EC 1.14.14.160): (4S)-4-(5,5-dimethylcyclohex-1-en-1-yl)cyclohex-1-ene-1-carbaldehyde + O2 + [reduced NADPH-hemoprotein reductase] = zealexin A1 + H2O + [oxidized NADPH-hemoprotein reductase]
   note: natural substrates, generic, protein
   ids: BRENDA BR52518
- nepetalactol monooxygenase (EC 1.14.14.161): (+)-cis,trans-nepetalactol + 3 [reduced NADPH-hemoprotein reductase] + 3 O2 = 7-deoxyloganetate + 3 [oxidized NADPH-hemoprotein reductase] + 4 H2O
   note: natural substrates, generic, protein
   ids: BRENDA BR52519
- nepetalactol monooxygenase (EC 1.14.14.161): (+)-cis,trans-nepetalactol + [reduced NADPH-hemoprotein reductase] + O2 = 7-deoxyloganetic alcohol + [oxidized NADPH-hemoprotein reductase] + H2O
   note: natural substrates, generic, protein
   ids: BRENDA BR52520
- nepetalactol monooxygenase (EC 1.14.14.161): 7-deoxyloganetic alcohol + [reduced NADPH-hemoprotein reductase] + O2 = iridotrial + [oxidized NADPH-hemoprotein reductase] + 2 H2O
   note: natural substrates, generic, protein
   ids: BRENDA BR52521
- nepetalactol monooxygenase (EC 1.14.14.161): iridotrial + [reduced NADPH-hemoprotein reductase] + O2 = 7-deoxyloganetate + [oxidized NADPH-hemoprotein reductase] + H2O
   note: natural substrates, generic, protein
   ids: BRENDA BR52522
- flavanone 2-hydroxylase (EC 1.14.14.162): a flavanone + [reduced NADPH-hemoprotein reductase] + O2 = a 2-hydroxyflavanone + [oxidized NADPH-hemoprotein reductase] + H2O
   note: natural substrates, generic, protein
   ids: BRENDA BR52524
- (S)-1-hydroxy-N-methylcanadine 13-hydroxylase (EC 1.14.14.163): (S)-1-hydroxy-N-methylcanadine + [reduced NADPH-hemoprotein reductase] + O2 = (13S,14R)-1,13-dihydroxy-N-methylcanadine + [oxidized NADPH-hemoprotein reductase] + H2O
   note: natural substrates, generic, protein
   ids: BRENDA BR52525
- fraxetin 5-hydroxylase (EC 1.14.14.164): fraxetin + [reduced NADPH-hemoprotein reductase] + O2 = sideretin (reduced form) + [oxidized NADPH-hemoprotein reductase] + H2O
   note: natural substrates, generic, protein
   ids: BRENDA BR52526
- indole-3-carbonyl nitrile 4-hydroxylase (EC 1.14.14.165): indole-3-carbonyl nitrile + [reduced NADPH-hemoprotein reductase] + O2 = 4-hydroxyindole-3-carbonyl nitrile + [oxidized NADPH-hemoprotein reductase] + H2O
   note: natural substrates, generic, protein
   ids: BRENDA BR52527
- (S)-N-methylcanadine 1-hydroxylase (EC 1.14.14.166): (S)-N-methylcanadine + [reduced NADPH-hemoprotein reductase] + O2 = (S)-1-hydroxy-N-methylcanadine + [oxidized NADPH-hemoprotein reductase] + H2O
   note: natural substrates, generic, protein
   ids: BRENDA BR52561
- (13S,14R)-13-O-acetyl-1-hydroxy-N-methylcanadine 8-hydroxylase (EC 1.14.14.167): (13S,14R)-13-O-acetyl-1-hydroxy-N-methylcanadine + [reduced NADPH-hemoprotein reductase] + O2 = (13S,14R)-13-O-acetyl-1,8-dihydroxy-N-methylcanadine + [oxidized NADPH-hemoprotein reductase] + H2O
   note: natural substrates, generic, protein
   ids: BRENDA BR52562
- eupatolide synthase (EC 1.14.14.169): 8beta-hydroxygermacra-1(10),4,11(13)-trien-12-oate + [reduced NADPH-hemoprotein reductase] + O2 = eupatolide + [oxidized NADPH-hemoprotein reductase] + 2 H2O
   note: natural substrates, generic, protein
   ids: BRENDA BR52564
- 8-epi-inunolide synthase (EC 1.14.14.170): germacra-1(10),4,11(13)-trien-12-oate + [reduced NADPH-hemoprotein reductase] + O2 = 8-epi-inunolide + [oxidized NADPH-hemoprotein reductase] + 2 H2O
   note: natural substrates, generic, protein
   ids: BRENDA BR52567
- homomethionine N-monooxygenase (EC 1.14.14.42): an L-polyhomomethionine + [reduced NADPH-hemoprotein reductase] + O2 = an L-N-hydroxypolyhomomethionine + [oxidized NADPH-hemoprotein reductase] + H2O
   note: natural substrates, generic, polymer, protein
   ids: BRENDA BR52626
- homomethionine N-monooxygenase (EC 1.14.14.42): an L-N-hydroxypolyhomomethionine + [reduced NADPH-hemoprotein reductase] + O2 = an L-N,N-dihydroxypolyhomomethionine + [oxidized NADPH-hemoprotein reductase] + H2O
   note: natural substrates, generic, polymer, protein
   ids: BRENDA BR52627
- beta-amyrin 16alpha-hydroxylase (EC 1.14.14.171): beta-amyrin + [reduced NADPH-hemoprotein reductase] + O2 = 16alpha-hydroxy-beta-amyrin + [oxidized NADPH-hemoprotein reductase] + H2O
   note: natural substrates, generic, protein
   ids: BRENDA BR52722
- 5beta-cholestane-3alpha,7alpha-diol 12alpha-hydroxylase (EC 1.14.14.139): chenodeoxycholate + [reduced NADPH-hemoprotein reductase] + O2 = cholate + [oxidized NADPH-hemoprotein reductase] + H2O
   note: natural substrates, generic, protein
   ids: BRENDA BR53174
- ultra-long-chain fatty acid omega-hydroxylase (EC 1.14.14.177): an ultra-long-chain fatty acid + [reduced NADPH---hemoprotein reductase] + O2 = an ultra-long-chain omega-hydroxy fatty acid + [oxidized NADPH---hemoprotein reductase] + H2O
   note: natural substrates, generic, protein
   ids: BRENDA BR53219
- sulfoquinovose monooxygenase (EC 1.14.14.181): 6-sulfo-D-quinovose + FMNH2 + O2 = 6-dehydro-D-glucose + FMN + sulfite + H2O
   note: natural substrates
   ids: BRENDA BR53460
- flavanone 2-hydroxylase (EC 1.14.14.162): (2S)-liquiritigenin + [reduced NADPH-hemoprotein reductase] + O2 = licodione + [oxidized NADPH-hemoprotein reductase] + H2O
   note: two-step reaction   the product of step 1 catalyzed by the enzyme 1.14.14.162, 2-hydrohyliquiritigenin, subsequently converts to licodione spontaneously.; natural substrates, generic, protein
   ids: KEGG R07198; BRENDA BS371262
- flavanoid 3',5'-hydroxylase (EC 1.14.14.81): naringenin + 2 [reduced NADPH-hemoprotein reductase] + 2 O2 = (2S)-5,7,3',4',5'-pentahydroxyflavanone + 2 [oxidized NADPH-hemoprotein reductase] + 2 H2O
   note: flavonoid 3',5'-hydroxylase   flavonoid 3',5'-monooxygenase   two-step reaction (see R02442+R04902); natural substrates, generic, protein
   ids: KEGG R02443; BRENDA BS372122
- flavanone 2-hydroxylase (EC 1.14.14.162): eriodictyol + [reduced NADPH-hemoprotein reductase] + O2 = luteolin + [oxidized NADPH-hemoprotein reductase] + H2O
   note: natural substrates, generic, protein
   ids: BRENDA BS373155
- flavanoid 3',5'-hydroxylase (EC 1.14.14.81): dihydrokaempferol + 2 [reduced NADPH-hemoprotein reductase] + 2 O2 = dihydromyricetin + 2 [oxidized NADPH-hemoprotein reductase] + 2 H2O
   note: two-step reaction (see R03124+R03639); natural substrates, generic, protein
   ids: KEGG R03125; BRENDA BS386445
- flavanoid 3',5'-hydroxylase (EC 1.14.14.81): kaempferol + 2 [reduced NADPH-hemoprotein reductase] + 2 O2 = 5,7,3',4',5'-pentahydroxyflavone + 2 [oxidized NADPH-hemoprotein reductase] + 2 H2O
   note: natural substrates, generic, protein
   ids: BRENDA BS388957
- phylloquinone omega-hydroxylase (EC 1.14.14.78); long-chain fatty acid omega-monooxygenase (EC 1.14.14.80): palmitic acid + [reduced NADPH-hemoprotein reductase] + O2 = 16-hydroxypalmitic acid + [oxidized NADPH-hemoprotein reductase] + H2O
   note: natural substrates, generic, protein
   ids: BRENDA BS410038
- germacrene A hydroxylase (EC 1.14.14.95): germacra-1(10),4,11(13)-trien-12-ol + 2 O2 + 2 [reduced NADPH-hemoprotein reductase] = germacra-1(10),4,11(13)-trien-12-oate + 2 [oxidized NADPH-hemoprotein reductase] + 3 H2O
   note: natural substrates, generic, protein
   ids: BRENDA BS417032
- long-chain acyl-CoA omega-monooxygenase (EC 1.14.14.129); phylloquinone omega-hydroxylase (EC 1.14.14.78); long-chain fatty acid omega-monooxygenase (EC 1.14.14.80): oleic acid + [reduced NADPH-hemoprotein reductase] + O2 = 18-hydroxyoleic acid + [oxidized NADPH-hemoprotein reductase] + H2O
   note: natural substrates, generic, protein
   ids: BRENDA BS430577
- 11-hydroxysugiol 20-monooxygenase (EC 1.14.14.67): 11-hydroxyferruginol + [reduced NADPH-hemoprotein reductase] + O2 = 11,20-dihydroxyferruginol + [oxidized NADPH-hemoprotein reductase] + H2O
   note: natural substrates, generic, protein
   ids: BRENDA BS442718
- sugiol synthase (EC 1.14.14.65): 11-hydroxyferruginol + [reduced NADPH-hemoprotein reductase] + O2 = 11-hydroxysugiol + [oxidized NADPH-hemoprotein reductase] + H2O
   note: natural substrates, generic, protein
   ids: BRENDA BS442719
- carnosic acid synthase (EC 1.14.14.61): ferruginol + 3 [reduced NADPH-hemoprotein reductase] + 3 O2 = pisiferic acid + 3 [oxidized NADPH-hemoprotein reductase] + 4 H2O
   note: natural substrates, generic, protein
   ids: BRENDA BS443561
- ferruginol monooxygenase (EC 1.14.14.60): sugiol + [reduced NADPH-hemoprotein reductase] + O2 = 11-hydroxysugiol + [oxidized NADPH-hemoprotein reductase] + H2O
   note: natural substrates, generic, protein
   ids: BRENDA BS443912
- taxoid 7beta-hydroxylase (EC 1.14.14.182): 2alpha-hydroxytaxusin + [reduced NADPH-hemoprotein reductase] + O2 = 2alpha,7beta-dihydroxytaxusin + [oxidized NADPH-hemoprotein reductase] + H2O
   note: natural substrates, generic, protein; natural substrates
   ids: BRENDA BS461472,BR53454
- brassinosteroid 6-oxygenase (EC 1.14.14.179): 6-deoxocastasterone + 2 O2 + 2 [reduced NADPH-hemoprotein reductase] = castasterone + 3 H2O + 2 [oxidized NADPH-hemoprotein reductase]
   note: natural substrates, generic, protein; natural substrates
   ids: BRENDA BS461489,BR53456
- taxoid 2alpha-hydroxylase (EC 1.14.14.183): 7beta-hydroxytaxusin + [reduced NADPH-hemoprotein reductase] + O2 = 2alpha,7beta-dihydroxytaxusin + [oxidized NADPH-hemoprotein reductase] + H2O
   note: natural substrates, generic, protein; natural substrates
   ids: BRENDA BS461501,BR53462
- taxoid 2alpha-hydroxylase (EC 1.14.14.183): taxusin + [reduced NADPH-hemoprotein reductase] + O2 = 2alpha-hydroxytaxusin + [oxidized NADPH-hemoprotein reductase] + H2O
   note: natural substrates, generic, protein; natural substrates
   ids: BRENDA BS461697,BR53461
- taxoid 7beta-hydroxylase (EC 1.14.14.182): taxusin + [reduced NADPH-hemoprotein reductase] + O2 = 7beta-hydroxytaxusin + [oxidized NADPH-hemoprotein reductase] + H2O
   note: natural substrates, generic, protein; natural substrates
   ids: BRENDA BS461698,BR49982
- dibenzothiophene sulfone monooxygenase (EC 1.14.14.22): Reduced FMN + Oxygen <=> FMN-N5-peroxide
   note: natural substrates
   ids: MetaCyc RXN-22443
- dibenzothiophene sulfone monooxygenase (EC 1.14.14.22): Dibenzothiophene-5,5-dioxide + FMN-N5-peroxide <=> 2'-Hydroxybiphenyl-2-sulfinate + FMN-N5-oxide
   note: natural substrates
   ids: MetaCyc RXN-623
- quinine 3-monooxygenase (EC 1.14.14.55): quinine + NADPH + O2 = 3-hydroxyquinine + NADP+ + H2O
   note: natural substrates
   ids: SABIO-RK 5320; BRENDA BS186723
- tabersonine 16-hydroxylase (EC 1.14.14.103): tabersonine + NADPH + H+ + O2 = 16-hydroxytabersonine + NADP+ + H2O
   note: natural substrates
   ids: SABIO-RK 5444; BRENDA BS288250
- heme oxygenase (biliverdin-producing) (EC 1.14.14.18): heme + 2 NADPH + 2 H+ + 2 O2 = biliverdin + Fe2+ + CO + 2 NADP+ + H2O
   note: natural substrates
   ids: SABIO-RK 13063; BRENDA BS370238
- heme oxygenase (biliverdin-producing) (EC 1.14.14.18): heme + 2 NADH + 2 H+ + 2 O2 = biliverdin + Fe2+ + CO + 2 NAD+ + H2O
   note: natural substrates
   ids: SABIO-RK 13093; BRENDA BS370239
- 5beta-cholestane-3alpha,7alpha-diol 12alpha-hydroxylase (EC 1.14.14.139): 7alpha-hydroxycholest-4-en-3-one + NADPH + H+ + O2 = 7alpha,12alpha-dihydroxycholest-4-en-3-one + NADP+ + H2O
   note: natural substrates
   ids: SABIO-RK 4471; BRENDA BS375015
- cholesterol 24-hydroxylase (EC 1.14.14.25): cholesterol + NADPH + O2 = (24S)-hydroxycholesterol + NADP+ + H2O
   note: natural substrates
   ids: SABIO-RK 13204; BRENDA BS386394
-  (EC 1.14.14); unspecific monooxygenase (EC 1.14.14.1): Aflatoxin B1 + Oxygen + NADPH + H+ <=> Aflatoxin B1-exo-8,9-epoxide + H2O + NADP+
   note: natural substrates
   ids: SABIO-RK 13992,14153
-  (EC 1.14.14); unspecific monooxygenase (EC 1.14.14.1): Aflatoxin B1 + Oxygen + NADPH + H+ <=> Aflatoxin Q1 + H2O + NADP+
   note: natural substrates
   ids: SABIO-RK 13993
- unspecific monooxygenase (EC 1.14.14.1): Aflatoxin B1 + Oxygen + NADPH + H+ <=> Aflatoxin M1 + H2O + NADP+
   note: natural substrates
   ids: SABIO-RK 14150
- steroid 21-monooxygenase (EC 1.14.14.16): Steroid + [Reduced NADPH---hemoprotein reductase] + Oxygen <=> 21-Hydroxysteroid + [Oxidized NADPH---hemoprotein reductase] + H2O
   note: general reaction (see R02213, R02838, R03326, R03784, R03849 and R04675); natural substrates, protein
   ids: KEGG R02130
- steroid 17alpha-monooxygenase (EC 1.14.14.19): Steroid + [Reduced NADPH---hemoprotein reductase] + Oxygen <=> 17alpha-Hydroxysteroid + [Oxidized NADPH---hemoprotein reductase] + H2O
   note: general reaction (see R02211, R03783, R04852 and R04853)   P-450 reductase (ec 1.6.2.4) is the acceptor and re-reduced by NADPH (see R08551); natural substrates, protein
   ids: KEGG R02131
- glyceollin synthase (EC 1.14.14.135): Glyceocarpin + [Reduced NADPH---hemoprotein reductase] + Oxygen <=> Glyceollin + [Oxidized NADPH---hemoprotein reductase] + 2 H2O
   note: natural substrates, generic, protein
   ids: KEGG R07356
- aromatic aldoxime N-monooxygenase (EC 1.14.14.45): Indole-3-acetaldehyde oxime + NADPH + Oxygen + H+ <=> Indole-3-acetaldoxime N-oxide + NADP+ + H2O
   note: see R08168, R08607+R08608; natural substrates
   ids: KEGG R08607
- phenylalanine N-monooxygenase (EC 1.14.14.40): L-Phenylalanine + 2 Oxygen + 2 [Reduced NADPH---hemoprotein reductase] <=> (Z)-Phenylacetaldehyde oxime + 2 [Oxidized NADPH---hemoprotein reductase] + CO2 + 3 H2O
   note: multi-step reaction (see R09579+R09580+R09581+R10041); natural substrates, multi-step reaction, generic, protein
   ids: KEGG R08652
-  (EC 1.14.14): Psoralen + NADPH + Oxygen + H+ <=> Xanthotoxol + NADP+ + H2O
   note: natural substrates
   ids: 
- unspecific monooxygenase (EC 1.14.14.1): Aflatoxin M1 + Oxygen + NADPH + H+ <=> Aflatoxin-M1-8,9-epoxide + H2O + NADP+
   note: natural substrates
   ids: 
- unspecific monooxygenase (EC 1.14.14.1): Aflatoxin B1 + Oxygen + NADPH + H+ <=> Aflatoxin B1-endo-8,9-epoxide + H2O + NADP+
   note: natural substrates
   ids: 
- unspecific monooxygenase (EC 1.14.14.1): 7,12-Dimethylbenz[a]anthracene + Oxygen + NADPH + H+ <=> 1a,11b-Dihydro-4,9-dimethylbenz[a]anthra[3,4-b]oxirene + H2O + NADP+
   note: natural substrates
   ids: 
- unspecific monooxygenase (EC 1.14.14.1): trans-3,4-Dihydro-3,4-dihydroxy-7,12-dimethylbenz[a]anthracene + Oxygen + NADPH + H+ <=> (1aalpha,2beta,3alpha,11calpha)-1a,2,3,11c-Tetrahydro-6,11-dimethylbenzo[6,7]phenanthro[3,4-b]oxirene-2,3-diol + H2O + NADP+
   note: natural substrates
   ids: 
-  (EC 1.14.14); unspecific monooxygenase (EC 1.14.14.1): 4-(N-Nitrosomethylamino)-1-(3-pyridyl)-1-butanone + Oxygen + NADPH + H+ <=> 4-[(Hydroxymethyl)nitrosoamino]-1-(3-pyridinyl)-1-butanone + H2O + NADP+
   note: natural substrates
   ids: 
-  (EC 1.14.14); unspecific monooxygenase (EC 1.14.14.1): 4-(N-Nitrosomethylamino)-1-(3-pyridyl)-1-butanone + Oxygen + NADPH + H+ <=> 4-Hydroxy-4-(methylnitrosoamino)-1-(3-pyridinyl)-1-butanone + H2O + NADP+
   note: natural substrates
   ids: 
-  (EC 1.14.14); unspecific monooxygenase (EC 1.14.14.1): 4-(Methylnitrosamino)-1-(3-pyridyl)-1-butanol + Oxygen + NADPH + H+ <=> 1-(Methylnitrosoamino)-4-(3-pyridinyl)-1,4-butanediol + H2O + NADP+
   note: natural substrates
   ids: 
-  (EC 1.14.14); unspecific monooxygenase (EC 1.14.14.1): 4-(Methylnitrosamino)-1-(3-pyridyl)-1-butanol + Oxygen + NADPH + H+ <=> alpha-[3-[(Hydroxymethyl)nitrosoamino]propyl]-3-pyridinemethanol + H2O + NADP+
   note: natural substrates
   ids: 
-  (EC 1.14.14): 7,12-Dimethylbenz[a]anthracene + Oxygen + NADPH + H+ <=> 7-Hydroxymethyl-12-methylbenz[a]anthracene + H2O + NADP+
   note: natural substrates
   ids: 
- unspecific monooxygenase (EC 1.14.14.1): 7,12-Dimethylbenz[a]anthracene + Oxygen + NADPH + H+ <=> 7,12-Dimethylbenz[a]anthracene 5,6-oxide + H2O + NADP+
   note: natural substrates
   ids: 
- 9beta-pimara-7,15-diene oxidase (EC 1.14.14.111): Stemod-13(17)-ene + 3 Oxygen + 3 [Reduced NADPH---hemoprotein reductase] <=> syn-Stemoden-19-oate + 3 [Oxidized NADPH---hemoprotein reductase] + 4 H2O
   note: natural substrates, generic, protein
   ids: 
- linalool 8-monooxygenase (EC 1.14.14.84): (+)-Linalool + [Reduced NADPH---hemoprotein reductase] + Oxygen <=> (6E)-8-Hydroxylinalool + [Oxidized NADPH---hemoprotein reductase] + H2O
   note: natural substrates, generic, protein
   ids: 
- dimethylsulfone monooxygenase (EC 1.14.14.35): Dimethyl sulfone + 2 Reduced FMN + 2 Oxygen <=> Methanesulfonic acid + Formaldehyde + 2 FMN + 2 H2O
   note: natural substrates
   ids: 
- flavanoid 3',5'-hydroxylase (EC 1.14.14.81): Quercetin + [Reduced NADPH---hemoprotein reductase] + Oxygen <=> Myricetin + [Oxidized NADPH---hemoprotein reductase] + H2O
   note: natural substrates, generic, protein
   ids: 
- aromatic aldoxime N-monooxygenase (EC 1.14.14.45): (E)-Phenylacetaldoxime + L-Cysteine + NADPH + Oxygen + H+ <=> S-(Phenylacetothiohydroximoyl)-L-cysteine + NADP+ + 2 H2O
   note: natural substrates, multi-step reaction
   ids: 
- aromatic aldoxime N-monooxygenase (EC 1.14.14.45): (E)-4-Hydroxyphenylacetaldehyde oxime + L-Cysteine + NADPH + Oxygen + H+ <=> S-(Hydroxyphenylacetothiohydroximoyl)-L-cysteine + NADP+ + 2 H2O
   note: natural substrates, multi-step reaction
   ids: 
- (3S)-3-amino-3-(3-chloro-4-hydroxyphenyl)propanoyl-[peptidyl-carrier protein SgcC2] monooxygenase (EC 1.14.14.15): (S)-3-Chloro-beta-tyrosyl-[pcp] + FADH2 + Oxygen <=> (S)-3-Chloro-4,5-dihydroxy-beta-phenylalanyl-[pcp] + FAD + H2O
   note: natural substrates
   ids: 
-  (EC 1.14.14): Acetylhydrazine + NADPH + H+ + Oxygen <=> Hepatotoxins + NADP+ + H2O
   note: natural substrates, generic
   ids: 
- nepetalactol monooxygenase (EC 1.14.14.161): cis-trans-Nepetalactol + 2 [Reduced NADPH---hemoprotein reductase] + 2 Oxygen <=> Iridotrial + 2 [Oxidized NADPH---hemoprotein reductase] + 3 H2O
   note: natural substrates, generic, protein
   ids: 
-  (EC 1.14.14): Tetrahydroalstonine + [Reduced NADPH---hemoprotein reductase] + Oxygen <=> Alstonine + [Oxidized NADPH---hemoprotein reductase] + 2 H2O + 2 H+
   note: natural substrates, generic, protein
   ids: 
-  (EC 1.14.14): o-Methoxyphenol + [Reduced NADPH---hemoprotein reductase] + Oxygen <=> Catechol + [Oxidized NADPH---hemoprotein reductase] + Formaldehyde + H2O
   note: natural substrates, generic, protein
   ids: 
-  (EC 1.14.14): Fumiquinazoline F + 3 [Reduced NADPH---hemoprotein reductase] + 2 Oxygen <=> Fumiquinazoline F-indoline-2',3'-diol + 3 [Oxidized NADPH---hemoprotein reductase] + 2 H2O
   note: natural substrates, generic, protein
   ids: 
-  (EC 1.14.14): Roquefortine C + 2 [Reduced NADPH---hemoprotein reductase] + 2 Oxygen <=> Glandicoline A + 2 [Oxidized NADPH---hemoprotein reductase] + 3 H2O
   note: natural substrates, generic, protein
   ids: 
-  (EC 1.14.14): Glandicoline A + [Reduced NADPH---hemoprotein reductase] + Oxygen <=> Glandicoline B + [Oxidized NADPH---hemoprotein reductase] + H2O
   note: natural substrates, generic, protein
   ids: 
-  (EC 1.14.14): Roquefortine C + [Reduced NADPH---hemoprotein reductase] + Oxygen <=> N1-Hydroxy-roquefortine C + [Oxidized NADPH---hemoprotein reductase] + H2O
   note: natural substrates, generic, protein
   ids: 
-  (EC 1.14.14): N1-Hydroxy-roquefortine C + [Reduced NADPH---hemoprotein reductase] + Oxygen <=> Roquefortine L + [Oxidized NADPH---hemoprotein reductase] + 2 H2O
   note: natural substrates, generic, protein
   ids: 
-  (EC 1.14.14): Roquefortine L + [Reduced NADPH---hemoprotein reductase] + Oxygen <=> Glandicoline B + [Oxidized NADPH---hemoprotein reductase] + H2O
   note: natural substrates, generic, protein
   ids: 
-  (EC 1.14.14): Roquefortine F + [Reduced NADPH---hemoprotein reductase] + Oxygen <=> Neoxaline + [Oxidized NADPH---hemoprotein reductase] + H2O
   note: natural substrates, generic, protein
   ids: 
-  (EC 1.14.14): 11-Oxocucurbitadienol + [Reduced NADPH---hemoprotein reductase] + Oxygen <=> 11-Carbonyl-20beta-hydroxycucurbitadienol + [Oxidized NADPH---hemoprotein reductase] + H2O
   note: natural substrates, generic, protein
   ids: 
-  (EC 1.14.14): 11-Carbonyl-20beta-hydroxycucurbitadienol + [Reduced NADPH---hemoprotein reductase] + Oxygen <=> 11-Carbonyl-2beta,20beta-dihydroxycucurbitadienol + [Oxidized NADPH---hemoprotein reductase] + H2O
   note: natural substrates, generic, protein
   ids: 
-  (EC 1.14.14): Cucurbitadienol + [Reduced NADPH---hemoprotein reductase] + Oxygen <=> 19-Hydroxycucurbitadienol + [Oxidized NADPH---hemoprotein reductase] + H2O
   note: natural substrates, generic, protein
   ids: 
-  (EC 1.14.14): 19-Hydroxycucurbitadienol + [Reduced NADPH---hemoprotein reductase] + Oxygen <=> 19,25-Dihydroxycucurbitadienol + [Oxidized NADPH---hemoprotein reductase] + H2O
   note: natural substrates, generic, protein
   ids: 
-  (EC 1.14.14): Cholesterol + [Reduced NADPH---hemoprotein reductase] + Oxygen <=> 22-Hydroxycholesterol + [Oxidized NADPH---hemoprotein reductase] + H2O
   note: natural substrates, generic, protein
   ids: 
-  (EC 1.14.14): 22-Hydroxycholesterol + [Reduced NADPH---hemoprotein reductase] + Oxygen <=> 22,26-Dihydroxycholesterol + [Oxidized NADPH---hemoprotein reductase] + H2O
   note: natural substrates, generic, protein
   ids: 
- indole-3-carbonyl nitrile 4-hydroxylase (EC 1.14.14.165): Xanthotoxin + [Reduced NADPH---hemoprotein reductase] + Oxygen <=> 5-Hydroxyxanthotoxin + [Oxidized NADPH---hemoprotein reductase] + H2O
   note: natural substrates, generic, protein
   ids: 
-  (EC 1.14.14): Xanthotoxin + NADPH + Oxygen + H+ <=> 5-Hydroxyxanthotoxin + NADP+ + H2O
   note: natural substrates
   ids: 
-  (EC 1.14.14): Scopoletin + NADPH + Oxygen + H+ <=> Fraxetin + NADP+ + H2O
   note: natural substrates
   ids: